Pathway: Primary bile acid biosynthesis - Homo sapiens (human)
KEGG pathway hsa00120
Organism: Homo sapiens (human) (Eukaryotes > Animals > Mammals > Primates)
Class: Metabolism > Lipid metabolism

Bile acids are steroid carboxylic acids derived from cholesterol in vertebrates. The primary bile acids, cholic acid and chenodeoxycholic acid, are synthesized in the liver and conjugated with taurine or glycine before secretion via bile into the intestine. The conversion from cholesterol to cholic and chenodeoxycholic acids involves four steps: 1) the initiation of synthesis by 7alpha-hydroxylation of sterol precursors, 2) further modifications to the ring structures, 3) side-chain oxidation and shortening (cleavage) by three carbons, and 4) conjugation of the bile acid with taurine or glycine.

[Bile acid biosynthesis, cholesterol => cholate/chenodeoxycholate (module M00104, complete in this genome)]
1. Cholesterol => 7alpha-Hydroxycholesterol. Cholesterol + Oxygen + [Reduced NADPH---hemoprotein reductase] <=> 7alpha-Hydroxycholesterol + [Oxidized NADPH---hemoprotein reductase] + H2O (R01463, EC 1.14.14.23). Catalysed by cholesterol 7alpha-monooxygenase: CYP7A1 (1581).
2. 7alpha-Hydroxycholesterol => 7alpha-Hydroxycholest-4-en-3-one. 7alpha-Hydroxycholesterol + NAD+ <=> 7alpha-Hydroxycholest-4-en-3-one + NADH + H+ (R04263, EC 1.1.1.181). Catalysed by cholest-5-ene-3beta,7alpha-diol 3beta-dehydrogenase: HSD3B7 (80270).
3. 7alpha-Hydroxycholest-4-en-3-one => 4-Cholesten-7alpha,12alpha-diol-3-one. 7alpha-Hydroxycholest-4-en-3-one + [Reduced NADPH---hemoprotein reductase] + Oxygen <=> 4-Cholesten-7alpha,12alpha-diol-3-one + [Oxidized NADPH---hemoprotein reductase] + H2O (R04826, EC 1.14.14.139). Catalysed by sterol 12-alpha-hydroxylase: CYP8B1 (1582).
4. 4-Cholesten-7alpha,12alpha-diol-3-one => 7alpha,12alpha-Dihydroxy-5beta-cholestan-3-one. 7alpha,12alpha-Dihydroxy-5beta-cholestan-3-one + NADP+ <=> 4-Cholesten-7alpha,12alpha-diol-3-one + NADPH + H+ (R04823, EC 1.3.1.3). Catalysed by 3-oxo-5-beta-steroid 4-dehydrogenase: AKR1D1 (6718).
5. 7alpha,12alpha-Dihydroxy-5beta-cholestan-3-one => 3alpha,7alpha,12alpha-Trihydroxy-5beta-cholestane. 3alpha,7alpha,12alpha-Trihydroxy-5beta-cholestane + NAD+ <=> 7alpha,12alpha-Dihydroxy-5beta-cholestan-3-one + NADH + H+ (R04824, EC 1.1.1.50). Catalysed by 3alpha-hydroxysteroid 3-dehydrogenase / chlordecone reductase: AKR1C4 (1109). Alternatively: 3alpha,7alpha,12alpha-Trihydroxy-5beta-cholestane + NADP+ <=> 7alpha,12alpha-Dihydroxy-5beta-cholestan-3-one + NADPH + H+ (R04825, EC 1.1.1.50). Catalysed by 3alpha-hydroxysteroid 3-dehydrogenase / chlordecone reductase: AKR1C4.
6. 3alpha,7alpha,12alpha-Trihydroxy-5beta-cholestane => 3alpha,7alpha,12alpha,26-Tetrahydroxy-5beta-cholestane. 3alpha,7alpha,12alpha-Trihydroxy-5beta-cholestane + Oxygen + 2 H+ + 2 Reduced adrenal ferredoxin <=> 3alpha,7alpha,12alpha,26-Tetrahydroxy-5beta-cholestane + H2O + 2 Oxidized adrenal ferredoxin (R04807, EC 1.14.15.15). Catalysed by cholestanetriol 26-monooxygenase: CYP27A1 (1593).
7. 3alpha,7alpha,12alpha,26-Tetrahydroxy-5beta-cholestane <=> 3alpha,7alpha,12alpha-Trihydroxy-5beta-cholestan-26-al (R08759, EC 1.14.15.15). Catalysed by cholestanetriol 26-monooxygenase: CYP27A1.
8. 3alpha,7alpha,12alpha-Trihydroxy-5beta-cholestan-26-al => 3alpha,7alpha,12alpha-Trihydroxy-5beta-cholestanoate. 3alpha,7alpha,12alpha-Trihydroxy-5beta-cholestan-26-al + Oxygen + 2 H+ + 2 Reduced adrenal ferredoxin <=> 3alpha,7alpha,12alpha-Trihydroxy-5beta-cholestanoate + H2O + 2 Oxidized adrenal ferredoxin (R08761, EC 1.14.15.15). Catalysed by cholestanetriol 26-monooxygenase: CYP27A1.
9. 3alpha,7alpha,12alpha-Trihydroxy-5beta-cholestanoate => (25R)-3alpha,7alpha,12alpha-Trihydroxy-5beta-cholestan-26-oyl-CoA. 3alpha,7alpha,12alpha-Trihydroxy-5beta-cholestanoate + ATP + CoA <=> (25R)-3alpha,7alpha,12alpha-Trihydroxy-5beta-cholestan-26-oyl-CoA + AMP + Diphosphate (R08733, EC 6.2.1.7). Catalysed by solute carrier family 27 (fatty acid transporter), member 5: SLC27A5 (10998).
10. (25R)-3alpha,7alpha,12alpha-Trihydroxy-5beta-cholestan-26-oyl-CoA <=> (25S)-3alpha,7alpha,12alpha-Trihydroxy-5beta-cholestan-26-oyl-CoA (R08734, EC 5.1.99.4). Catalysed by alpha-methylacyl-CoA racemase: AMACR (23600).
11. (25S)-3alpha,7alpha,12alpha-Trihydroxy-5beta-cholestan-26-oyl-CoA => (24E)-3alpha,7alpha,12alpha-Trihydroxy-5beta-cholest-24-enoyl-CoA. (25S)-3alpha,7alpha,12alpha-Trihydroxy-5beta-cholestan-26-oyl-CoA + Acceptor <=> (24E)-3alpha,7alpha,12alpha-Trihydroxy-5beta-cholest-24-enoyl-CoA + Reduced acceptor (R08735, EC 1.17.99.3). Catalysed by 3alpha,7alpha,12alpha-trihydroxy-5beta-cholestanoyl-CoA 24-hydroxylase: ACOX2 (8309).
12. (24E)-3alpha,7alpha,12alpha-Trihydroxy-5beta-cholest-24-enoyl-CoA => (24R,25R)-3alpha,7alpha,12alpha,24-Tetrahydroxy-5beta-cholestanoyl-CoA. (24R,25R)-3alpha,7alpha,12alpha,24-Tetrahydroxy-5beta-cholestanoyl-CoA <=> (24E)-3alpha,7alpha,12alpha-Trihydroxy-5beta-cholest-24-enoyl-CoA + H2O (R04813, EC 4.2.1.107). Catalysed by (3R)-3-hydroxyacyl-CoA dehydrogenase / 3a,7a,12a-trihydroxy-5b-cholest-24-enoyl-CoA hydratase / enoyl-CoA hydratase 2: HSD17B4 (3295).
13. (24R,25R)-3alpha,7alpha,12alpha,24-Tetrahydroxy-5beta-cholestanoyl-CoA => 3alpha,7alpha,12alpha-Trihydroxy-5beta-24-oxocholestanoyl-CoA. (24R,25R)-3alpha,7alpha,12alpha,24-Tetrahydroxy-5beta-cholestanoyl-CoA + NAD+ <=> 3alpha,7alpha,12alpha-Trihydroxy-5beta-24-oxocholestanoyl-CoA + NADH + H+ (R04812, EC 1.1.1.-). Catalysed by (3R)-3-hydroxyacyl-CoA dehydrogenase / 3a,7a,12a-trihydroxy-5b-cholest-24-enoyl-CoA hydratase / enoyl-CoA hydratase 2: HSD17B4.
14. 3alpha,7alpha,12alpha-Trihydroxy-5beta-24-oxocholestanoyl-CoA => Choloyl-CoA. Propanoyl-CoA + Choloyl-CoA <=> CoA + 3alpha,7alpha,12alpha-Trihydroxy-5beta-24-oxocholestanoyl-CoA (R03719, EC 2.3.1.176). Catalysed by sterol carrier protein 2: SCP2 (6342).
15. Choloyl-CoA => Cholic acid. Choloyl-CoA + H2O <=> Cholic acid + CoA (R07296, EC 3.1.2.27). Catalysed by bile acid-CoA:amino acid N-acyltransferase: BAAT (570); acyl-CoA thioesterase 8: ACOT8 (10005).
16. From the product of step 2: 7alpha-Hydroxycholest-4-en-3-one => 7alpha-Hydroxy-5beta-cholestan-3-one. 7alpha-Hydroxy-5beta-cholestan-3-one + NADP+ <=> 7alpha-Hydroxycholest-4-en-3-one + NADPH + H+ (R04817, EC 1.3.1.3). Catalysed by 3-oxo-5-beta-steroid 4-dehydrogenase: AKR1D1.
17. 7alpha-Hydroxy-5beta-cholestan-3-one => 3alpha,7alpha-Dihydroxy-5beta-cholestane. 3alpha,7alpha-Dihydroxy-5beta-cholestane + NAD+ <=> 7alpha-Hydroxy-5beta-cholestan-3-one + NADH + H+ (R04818, EC 1.1.1.50). Catalysed by 3alpha-hydroxysteroid 3-dehydrogenase / chlordecone reductase: AKR1C4. Alternatively: 3alpha,7alpha-Dihydroxy-5beta-cholestane + NADP+ <=> 7alpha-Hydroxy-5beta-cholestan-3-one + NADPH + H+ (R04819, EC 1.1.1.50). Catalysed by 3alpha-hydroxysteroid 3-dehydrogenase / chlordecone reductase: AKR1C4.
18. 3alpha,7alpha-Dihydroxy-5beta-cholestane => 3alpha,7alpha,26-Trihydroxy-5beta-cholestane. 3alpha,7alpha-Dihydroxy-5beta-cholestane + Oxygen + 2 H+ + 2 Reduced adrenal ferredoxin <=> 3alpha,7alpha,26-Trihydroxy-5beta-cholestane + H2O + 2 Oxidized adrenal ferredoxin (R04806, EC 1.14.15.15). Catalysed by cholestanetriol 26-monooxygenase: CYP27A1.
19. 3alpha,7alpha,26-Trihydroxy-5beta-cholestane <=> 3alpha,7alpha-Dihydroxy-5beta-cholestan-26-al (R08758, EC 1.14.15.15). Catalysed by cholestanetriol 26-monooxygenase: CYP27A1.
20. 3alpha,7alpha-Dihydroxy-5beta-cholestan-26-al => 3alpha,7alpha-Dihydroxy-5beta-cholestanate. 3alpha,7alpha-Dihydroxy-5beta-cholestan-26-al + Oxygen + 2 H+ + 2 Reduced adrenal ferredoxin <=> 3alpha,7alpha-Dihydroxy-5beta-cholestanate + H2O + 2 Oxidized adrenal ferredoxin (R08760, EC 1.14.15.15). Catalysed by cholestanetriol 26-monooxygenase: CYP27A1.
21. 3alpha,7alpha-Dihydroxy-5beta-cholestanate => (25R)-3alpha,7alpha-Dihydroxy-5beta-cholestanoyl-CoA. 3alpha,7alpha-Dihydroxy-5beta-cholestanate + ATP + CoA <=> (25R)-3alpha,7alpha-Dihydroxy-5beta-cholestanoyl-CoA + AMP + Diphosphate (R08738, EC 6.2.1.7). Catalysed by solute carrier family 27 (fatty acid transporter), member 5: SLC27A5.
22. (25R)-3alpha,7alpha-Dihydroxy-5beta-cholestanoyl-CoA <=> (25S)-3alpha,7alpha-Dihydroxy-5beta-cholestanoyl-CoA (R08739, EC 5.1.99.4). Catalysed by alpha-methylacyl-CoA racemase: AMACR.
23. (25S)-3alpha,7alpha-Dihydroxy-5beta-cholestanoyl-CoA => (24E)-3alpha,7alpha-Dihydroxy-5beta-cholest-24-enoyl-CoA. (25S)-3alpha,7alpha-Dihydroxy-5beta-cholestanoyl-CoA + Acceptor <=> (24E)-3alpha,7alpha-Dihydroxy-5beta-cholest-24-enoyl-CoA + Reduced acceptor (R08740, EC 1.17.99.3). Catalysed by 3alpha,7alpha,12alpha-trihydroxy-5beta-cholestanoyl-CoA 24-hydroxylase: ACOX2.
24. (24E)-3alpha,7alpha-Dihydroxy-5beta-cholest-24-enoyl-CoA => (24R,25R)-3alpha,7alpha,24-Trihydroxy-5beta-cholestanoyl-CoA. (24E)-3alpha,7alpha-Dihydroxy-5beta-cholest-24-enoyl-CoA + H2O <=> (24R,25R)-3alpha,7alpha,24-Trihydroxy-5beta-cholestanoyl-CoA (R04809, EC 4.2.1.107). Catalysed by (3R)-3-hydroxyacyl-CoA dehydrogenase / 3a,7a,12a-trihydroxy-5b-cholest-24-enoyl-CoA hydratase / enoyl-CoA hydratase 2: HSD17B4.
25. (24R,25R)-3alpha,7alpha,24-Trihydroxy-5beta-cholestanoyl-CoA => 3alpha,7alpha-Dihydroxy-5beta-24-oxocholestanoyl-CoA. (24R,25R)-3alpha,7alpha,24-Trihydroxy-5beta-cholestanoyl-CoA + NAD+ <=> 3alpha,7alpha-Dihydroxy-5beta-24-oxocholestanoyl-CoA + NADH + H+ (R04810, EC 1.1.1.-). Catalysed by (3R)-3-hydroxyacyl-CoA dehydrogenase / 3a,7a,12a-trihydroxy-5b-cholest-24-enoyl-CoA hydratase / enoyl-CoA hydratase 2: HSD17B4.
26. 3alpha,7alpha-Dihydroxy-5beta-24-oxocholestanoyl-CoA => Chenodeoxycholoyl-CoA. Propanoyl-CoA + Chenodeoxycholoyl-CoA <=> CoA + 3alpha,7alpha-Dihydroxy-5beta-24-oxocholestanoyl-CoA (R04811, EC 2.3.1.176). Catalysed by sterol carrier protein 2: SCP2.
27. Chenodeoxycholoyl-CoA => Chenodeoxycholate. Chenodeoxycholate + CoA <=> Chenodeoxycholoyl-CoA + H2O (R03974, EC 3.1.2.27). Catalysed by bile acid-CoA:amino acid N-acyltransferase: BAAT; acyl-CoA thioesterase 8: ACOT8.

[Conjugated bile acid biosynthesis, cholate => taurocholate/glycocholate (module M00106, complete in this genome)]
1. Cholic acid => Choloyl-CoA. ATP + Cholic acid + CoA <=> AMP + Diphosphate + Choloyl-CoA (R02794, EC 6.2.1.7). Catalysed by solute carrier family 27 (fatty acid transporter), member 5: SLC27A5.
2. Choloyl-CoA => Taurocholate. Choloyl-CoA + Taurine <=> CoA + Taurocholate (R03720, EC 2.3.1.65). Catalysed by bile acid-CoA:amino acid N-acyltransferase: BAAT.
3. From the product of step 1: Choloyl-CoA => Glycocholate. Choloyl-CoA + Glycine <=> CoA + Glycocholate (R03718, EC 2.3.1.65). Catalysed by bile acid-CoA:amino acid N-acyltransferase: BAAT.

[Further reactions]
  Cholesterol => Cerebrosterol. Cholesterol + [Reduced NADPH---hemoprotein reductase] + Oxygen <=> Cerebrosterol + [Oxidized NADPH---hemoprotein reductase] + H2O (R07207, EC 1.14.14.25). Catalysed by cholesterol 24-hydroxylase: CYP46A1 (10858).
  Cerebrosterol => (24S)-Cholest-5-ene-3beta,7alpha,24-triol. Cerebrosterol + [Reduced NADPH---hemoprotein reductase] + Oxygen <=> (24S)-Cholest-5-ene-3beta,7alpha,24-triol + [Oxidized NADPH---hemoprotein reductase] + H2O (R07208, EC 1.14.14.26). Catalysed by 24-hydroxycholesterol 7alpha-hydroxylase: CYP39A1 (51302).
  (24S)-Cholest-5-ene-3beta,7alpha,24-triol => 7alpha,24-Dihydroxy-4-cholesten-3-one. (24S)-Cholest-5-ene-3beta,7alpha,24-triol + NAD+ <=> 7alpha,24-Dihydroxy-4-cholesten-3-one + NADH + H+ (R08721, EC 1.1.1.181). Catalysed by cholest-5-ene-3beta,7alpha-diol 3beta-dehydrogenase: HSD3B7.
  Cholesterol => 25-Hydroxycholesterol. Cholesterol + Reduced acceptor + Oxygen <=> 25-Hydroxycholesterol + Acceptor + H2O (R07218, EC 1.14.99.38). Catalysed by cholesterol 25-hydroxylase: CH25H (9023).
  25-Hydroxycholesterol => Cholest-5-ene-3beta,7alpha,25-triol. 25-Hydroxycholesterol + [Reduced NADPH---hemoprotein reductase] + Oxygen <=> Cholest-5-ene-3beta,7alpha,25-triol + [Oxidized NADPH---hemoprotein reductase] + H2O (R07209, EC 1.14.14.29). Catalysed by 25/26-hydroxycholesterol 7alpha-hydroxylase: CYP7B1 (9420).
  Cholest-5-ene-3beta,7alpha,25-triol => 7alpha,25-Dihydroxy-4-cholesten-3-one. Cholest-5-ene-3beta,7alpha,25-triol + NAD+ <=> 7alpha,25-Dihydroxy-4-cholesten-3-one + NADH + H+ (R08723, EC 1.1.1.181). Catalysed by cholest-5-ene-3beta,7alpha-diol 3beta-dehydrogenase: HSD3B7.
  Cholesterol => Cholest-5-ene-3beta,26-diol. Cholesterol + Oxygen + 2 H+ + 2 Reduced adrenal ferredoxin <=> Cholest-5-ene-3beta,26-diol + H2O + 2 Oxidized adrenal ferredoxin (R08505, EC 1.14.15.15). Catalysed by cholestanetriol 26-monooxygenase: CYP27A1.
  Cholest-5-ene-3beta,26-diol => 7alpha,27-Dihydroxycholesterol. Cholest-5-ene-3beta,26-diol + [Reduced NADPH---hemoprotein reductase] + Oxygen <=> 7alpha,27-Dihydroxycholesterol + [Oxidized NADPH---hemoprotein reductase] + H2O (R07372, EC 1.14.14.23, 1.14.14.29). Catalysed by cholesterol 7alpha-monooxygenase: CYP7A1; 25/26-hydroxycholesterol 7alpha-hydroxylase: CYP7B1.
  7alpha,27-Dihydroxycholesterol => 7alpha,26-Dihydroxy-4-cholesten-3-one. 7alpha,27-Dihydroxycholesterol + NAD+ <=> 7alpha,26-Dihydroxy-4-cholesten-3-one + NADH + H+ (R08724, EC 1.1.1.181). Catalysed by cholest-5-ene-3beta,7alpha-diol 3beta-dehydrogenase: HSD3B7.
  3beta-Hydroxy-5-cholestenoate => 3beta,7alpha-Dihydroxy-5-cholestenoate. 3beta-Hydroxy-5-cholestenoate + Oxygen + NADPH + H+ <=> 3beta,7alpha-Dihydroxy-5-cholestenoate + NADP+ + H2O (R08727, EC 1.14.14.29). Catalysed by 25/26-hydroxycholesterol 7alpha-hydroxylase: CYP7B1.
  3beta,7alpha-Dihydroxy-5-cholestenoate => 7alpha-Hydroxy-3-oxo-4-cholestenoate. 3beta,7alpha-Dihydroxy-5-cholestenoate + NAD+ <=> 7alpha-Hydroxy-3-oxo-4-cholestenoate + NADH + H+ (R08728, EC 1.1.1.181). Catalysed by cholest-5-ene-3beta,7alpha-diol 3beta-dehydrogenase: HSD3B7.
  3alpha,7alpha-Dihydroxy-5beta-cholestane => 3alpha,7alpha,12alpha-Trihydroxy-5beta-cholestane. 3alpha,7alpha-Dihydroxy-5beta-cholestane + [Reduced NADPH---hemoprotein reductase] + Oxygen <=> 3alpha,7alpha,12alpha-Trihydroxy-5beta-cholestane + [Oxidized NADPH---hemoprotein reductase] + H2O (R07204, EC 1.14.14.139). Catalysed by sterol 12-alpha-hydroxylase: CYP8B1.
  Glycine + Chenodeoxycholoyl-CoA => Glycochenodeoxycholate. Chenodeoxycholoyl-CoA + Glycine <=> Glycochenodeoxycholate + CoA (R08744, EC 2.3.1.65). Catalysed by bile acid-CoA:amino acid N-acyltransferase: BAAT.
  Chenodeoxycholate => Chenodeoxycholoyl-CoA. Chenodeoxycholoyl-CoA + AMP + Diphosphate <=> Chenodeoxycholate + CoA + ATP (R08743, EC 6.2.1.7). Catalysed by solute carrier family 27 (fatty acid transporter), member 5: SLC27A5.
  Taurine + Chenodeoxycholoyl-CoA => Taurochenodeoxycholate. Chenodeoxycholoyl-CoA + Taurine <=> Taurochenodeoxycholate + CoA (R08745, EC 2.3.1.65). Catalysed by bile acid-CoA:amino acid N-acyltransferase: BAAT.

[Compounds on the reference map, across all species]
Glycine; Cholesterol; Taurine; Cholic acid; 3alpha,7alpha,12alpha-Trihydroxy-5beta-cholestan-26-al; Choloyl-CoA; Glycocholate; Chenodeoxycholate; 7alpha-Hydroxycholesterol; 3alpha,7alpha-Dihydroxy-5beta-cholestanate; 3alpha,7alpha,12alpha-Trihydroxy-5beta-cholestanoate; Taurocholate; Chenodeoxycholoyl-CoA; 3alpha,7alpha,26-Trihydroxy-5beta-cholestane; 3alpha,7alpha-Dihydroxy-5beta-cholestan-26-al; 3alpha,7alpha,12alpha,26-Tetrahydroxy-5beta-cholestane; (24E)-3alpha,7alpha-Dihydroxy-5beta-cholest-24-enoyl-CoA; (24R,25R)-3alpha,7alpha,24-Trihydroxy-5beta-cholestanoyl-CoA; 3alpha,7alpha-Dihydroxy-5beta-24-oxocholestanoyl-CoA; 7alpha-Hydroxy-5beta-cholestan-3-one; 3alpha,7alpha-Dihydroxy-5beta-cholestane; 7alpha,12alpha-Dihydroxy-5beta-cholestan-3-one; 3alpha,7alpha,12alpha-Trihydroxy-5beta-cholestane; 7alpha-Hydroxycholest-4-en-3-one; (24E)-3alpha,7alpha,12alpha-Trihydroxy-5beta-cholest-24-enoyl-CoA; Taurochenodeoxycholate; Glycochenodeoxycholate; 3alpha,7alpha,12alpha-Trihydroxy-5beta-24-oxocholestanoyl-CoA; 5beta-Cyprinolsulfate; 7alpha,27-Dihydroxycholesterol; Cerebrosterol; (24S)-Cholest-5-ene-3beta,7alpha,24-triol; 25-Hydroxycholesterol; Cholest-5-ene-3beta,7alpha,25-triol; Cholest-5-ene-3beta,26-diol; (25R)-3alpha,7alpha,12alpha-Trihydroxy-5beta-cholestan-26-oyl-CoA; (24R,25R)-3alpha,7alpha,12alpha,24-Tetrahydroxy-5beta-cholestanoyl-CoA; 7alpha,24-Dihydroxy-4-cholesten-3-one; 7alpha,25-Dihydroxy-4-cholesten-3-one; 3beta-Hydroxy-5-cholestenoate; 3beta,7alpha-Dihydroxy-5-cholestenoate; 7alpha,26-Dihydroxy-4-cholesten-3-one; 7alpha-Hydroxy-3-oxo-4-cholestenoate; 4-Cholesten-7alpha,12alpha-diol-3-one; (25S)-3alpha,7alpha,12alpha-Trihydroxy-5beta-cholestan-26-oyl-CoA; (25R)-3alpha,7alpha-Dihydroxy-5beta-cholestanoyl-CoA; (25S)-3alpha,7alpha-Dihydroxy-5beta-cholestanoyl-CoA

[Modules complete in this genome]
  Bile acid biosynthesis, cholesterol => cholate/chenodeoxycholate (M00104)
  Conjugated bile acid biosynthesis, cholate => taurocholate/glycocholate (M00106)
  beta-Oxidation, peroxisome, tri/dihydroxycholestanoyl-CoA => choloyl/chenodeoxycholoyl-CoA (M00862)

[Network elements]
  beta-Oxidation, peroxisome, bile acid (N00779): Trihydroxycholestanoyl-CoA -- AMACR >> ACOX2 >> HSD17B4 >> SCP2 -> Choloyl-CoA
  Bile acid biosynthesis (N00805): Cholesterol -- (CYP7A1,CYP7B1,CYP39A1) >> HSD3B7 >> CYP8B1 >> AKR1D1 >> AKR1C4 >> CYP27A1 >> SLC27A5 >> AMACR >> ACOX2 >> HSD17B4 >> SCP2 >> ACOT8 -> Cholate

[Related pathways]
  Steroid biosynthesis

[References]
  Russell DW. The enzymes, regulation, and genetics of bile acid synthesis. Annu Rev Biochem 72:137-74 (2003) doi:10.1146/annurev.biochem.72.121801.161712
  Norlin M and Wikvall K. Enzymes in the conversion of cholesterol into bile acids. Curr Mol Med 7:199-218 (2007) doi:10.2174/156652407780059168
  Vlahcevic ZR et al. Regulation of bile acid biosynthesis. Gastroenterol Clin North Am 28:1-25, v (1999) doi:10.1016/S0889-8553(05)70041-8
  Pellicoro A and Faber KN. Review article: The function and regulation of proteins involved in bile salt biosynthesis and transport. Aliment Pharmacol Ther 26 Suppl 2:149-60 (2007) doi:10.1111/j.1365-2036.2007.03522.x
  Hofmann AF and Hagey LR. Bile acids: chemistry, pathochemistry, biology, pathobiology, and therapeutics. Cell Mol Life Sci 65:2461-83 (2008) doi:10.1007/s00018-008-7568-6
  Schwarz M et al. The bile acid synthetic gene 3beta-hydroxy-Delta(5)-C(27)-steroid oxidoreductase is mutated in progressive intrahepatic cholestasis. J Clin Invest 106:1175-84 (2000) doi:10.1172/JCI10902
  Ridlon JM et al. Bile salt biotransformations by human intestinal bacteria. J Lipid Res 47:241-59 (2006) doi:10.1194/jlr.R500013-JLR200
  Bortolini O et al. Biotransformations on steroid nucleus of bile acids. Steroids 62:564-77 (1997) PMID:9292932
